A compound

Properties:
* Formula: C24H49NO7
* Exact mass: 463.3509
* Mol weight: 463.6484

Classification:
* Lipids > SP  Sphingolipids > SP01 Sphingoid bases > SP0108 Sphingoid base analogs

The compound described above: D-Glucosyldihydrosphingosine
KEGG compound C03858

Cross-references:
* PubChem: 6594
* 3DMET: B04917
* NIKKAJI: J2.751.252F
